Choline (part 1 of 28)
Mus musculus, Comparative Toxicogenomics Database, MeSH D002794

Choline results in increased expression of mRNA:
- Ccnd2, Ccne1, E2f1 (PMID 16014740)
- Map2k1, Ngf, Raf1 (PMID 27664006)
- Lcat (PMID 25178843)

Choline deficiency results in decreased expression of mRNA:
- Acaca, Mttp, Scd1 (PMID 25178843)

Choline deficiency results in increased expression of mRNA:
- Acsl1, Apob, Cd36 (PMID 25178843)

Choline affects the activity of protein:
- Dnmt1 (PMID 16855792)

Choline results in increased expression of protein:
- Edn1 (PMID 27567547)

Choline results in increased activity of protein:
- Gpt (PMID 27567547)

Choline results in decreased expression of protein:
- Nos3 (PMID 27567547)

Choline results in decreased expression of mRNA:
- Trp53 (PMID 16014740)

Interactions in context:
- [Methionine deficiency co-treated with Choline deficiency co-treated with Folic Acid deficiency] results in decreased methylation of AARD gene (PMID 20938992)
- [Methionine deficiency co-treated with Choline deficiency co-treated with Folic Acid deficiency] results in decreased expression of ABAT mRNA (PMID 20938992)
- [Methionine deficiency co-treated with Choline deficiency co-treated with Folic Acid deficiency] results in increased expression of ABCA5 mRNA (PMID 20938992)
- [Methionine deficiency co-treated with Choline deficiency co-treated with Folic Acid deficiency] results in decreased expression of ABCA8A mRNA (PMID 20938992)
- [Methionine deficiency co-treated with Choline deficiency co-treated with Folic Acid deficiency] results in decreased expression of ABCB10 mRNA (PMID 20938992)
- [Methionine deficiency co-treated with Choline deficiency co-treated with Folic Acid deficiency] results in decreased expression of ABCB11 mRNA (PMID 20938992)
- LEPR gene mutant form affects the reaction [[Methionine deficiency co-treated with Choline deficiency] results in increased expression of ABCB1A mRNA] (PMID 24384915)
- [LEPR gene mutant form co-treated with Methionine deficiency co-treated with Choline deficiency] results in increased expression of ABCB1A protein (PMID 24384915)
- [Methionine deficiency co-treated with Choline deficiency] results in increased expression of ABCB1A mRNA (PMID 24384915)
- [Methionine deficiency co-treated with Choline deficiency co-treated with Folic Acid deficiency] results in increased expression of ABCB1B mRNA (PMID 20938992)
- [LEP gene mutant form co-treated with Methionine deficiency co-treated with Choline deficiency] results in increased expression of ABCC1 mRNA (PMID 24384915)
- [Methionine deficiency co-treated with Choline deficiency co-treated with Folic Acid deficiency] results in increased expression of ABCC1 mRNA (PMID 20938992)
- [LEP gene mutant form co-treated with Methionine deficiency co-treated with Choline deficiency] results in increased expression of ABCC2 mRNA (PMID 24384915)
- [Methionine deficiency co-treated with Choline deficiency] results in increased expression of ABCC2 mRNA (PMID 24384915)
- [LEP gene mutant form co-treated with Methionine deficiency co-treated with Choline deficiency] results in increased expression of ABCC3 mRNA (PMID 24384915)
- [LEPR gene mutant form co-treated with Methionine deficiency co-treated with Choline deficiency] results in increased expression of ABCC3 mRNA (PMID 24384915)
- [LEPR gene mutant form co-treated with Methionine deficiency co-treated with Choline deficiency] results in increased expression of ABCC3 protein (PMID 24384915)
- [Methionine deficiency co-treated with Choline deficiency co-treated with Folic Acid deficiency] results in decreased expression of ABCC3 mRNA (PMID 20938992)
- LEP gene mutant form affects the reaction [[Methionine deficiency co-treated with Choline deficiency] results in increased expression of ABCC4 mRNA] (PMID 24384915)
- LEPR gene mutant form affects the reaction [[Methionine deficiency co-treated with Choline deficiency] results in increased expression of ABCC4 mRNA] (PMID 24384915)
- [Methionine co-treated with Choline co-treated with Folic Acid co-treated with Betaine co-treated with Vitamin B 12 co-treated with Zinc co-treated with Phenobarbital] results in increased expression of ABCC4 mRNA (PMID 33549593)
- [Methionine deficiency co-treated with Choline deficiency co-treated with Folic Acid deficiency] results in increased expression of ABCC4 mRNA (PMID 20938992)
- [Methionine deficiency co-treated with Choline deficiency] results in increased expression of ABCC4 mRNA (PMID 18952117, 24384915)
- [Methionine deficiency co-treated with Choline deficiency] results in increased expression of ABCC4 protein (PMID 24384915)
- RXRA affects the reaction [[Methionine deficiency co-treated with Choline deficiency] results in increased expression of ABCC4 mRNA] (PMID 18952117)
- [Methionine deficiency co-treated with Choline deficiency co-treated with Folic Acid deficiency] results in decreased methylation of ABCC5 gene (PMID 20938992)
- [Methionine deficiency co-treated with Choline deficiency co-treated with Folic Acid deficiency] results in decreased methylation of and results in increased expression of ABCC5 (PMID 20938992)
- [Methionine deficiency co-treated with Choline deficiency co-treated with Folic Acid deficiency] results in increased expression of ABCC5 mRNA (PMID 20938992)
- [Methionine deficiency co-treated with Choline deficiency co-treated with Folic Acid deficiency] results in decreased methylation of ABCF2 gene (PMID 20938992)
- [Methionine deficiency co-treated with Choline deficiency co-treated with Folic Acid deficiency] results in increased methylation of ABCG2 gene (PMID 20938992)
- [Methionine deficiency co-treated with Choline deficiency co-treated with Folic Acid deficiency] results in increased methylation of ABHD11 gene (PMID 20938992)
- [Methionine deficiency co-treated with Choline deficiency co-treated with Folic Acid deficiency] results in increased methylation of ABHD12 gene (PMID 20938992)
- [Choline deficiency co-treated with Folic Acid deficiency co-treated with Methionine deficiency] results in increased expression of ABHD2 mRNA (PMID 29127188)
- [Dietary Fats co-treated with Choline deficiency] results in increased expression of ABHD2 mRNA (PMID 29246445)
- [Methionine deficiency co-treated with Choline deficiency co-treated with Folic Acid deficiency] results in increased expression of ABHD2 mRNA (PMID 20938992)
- PANX1 gene mutant form inhibits the reaction [[Dietary Fats co-treated with Choline deficiency] results in increased expression of ABHD2 mRNA] (PMID 29246445)
- [Methionine deficiency co-treated with Choline deficiency co-treated with Folic Acid deficiency] results in decreased expression of ABLIM3 mRNA (PMID 20938992)
- [Methionine deficiency co-treated with Choline deficiency co-treated with Folic Acid deficiency] results in increased expression of ABR mRNA (PMID 20938992)
- [Methionine deficiency co-treated with Choline deficiency co-treated with Folic Acid deficiency] results in increased methylation of ABTB1 gene (PMID 20938992)
- [3,4,5,3',4'-pentachlorobiphenyl co-treated with Methionine deficiency co-treated with Choline deficiency] results in decreased expression of ACACA mRNA (PMID 28973532)
- alisol A 24-acetate inhibits the reaction [[Methionine deficiency co-treated with Choline deficiency] results in increased expression of ACACA protein] (PMID 27773935)
- Chenodeoxycholic Acid inhibits the reaction [[Methionine deficiency co-treated with Choline deficiency] results in increased expression of ACACA protein] (PMID 27773935)
- [Methionine deficiency co-treated with Choline deficiency co-treated with Dietary Fats] results in increased expression of ACACA mRNA (PMID 31678261)
- [Methionine deficiency co-treated with Choline deficiency co-treated with RXRA gene mutant form] results in increased expression of ACACA mRNA (PMID 18952117)
- [Methionine deficiency co-treated with Choline deficiency] results in increased expression of ACACA protein (PMID 27773935)
- pregna-4,17-diene-3,16-dione inhibits the reaction [alisol A 24-acetate inhibits the reaction [[Methionine deficiency co-treated with Choline deficiency] results in increased expression of ACACA protein]] (PMID 27773935)
- Smoke promotes the reaction [[Methionine deficiency co-treated with Choline deficiency co-treated with Dietary Fats] results in increased expression of ACACA mRNA] (PMID 31678261)
- [Methionine co-treated with Choline co-treated with Folic Acid co-treated with Betaine co-treated with Vitamin B 12 co-treated with Zinc] results in decreased expression of ACACB mRNA (PMID 33549593)
- [Methionine deficiency co-treated with Choline deficiency co-treated with Dietary Fats] results in decreased expression of ACACB mRNA (PMID 31678261)
- Smoke inhibits the reaction [[Methionine deficiency co-treated with Choline deficiency co-treated with Dietary Fats] results in decreased expression of ACACB mRNA] (PMID 31678261)
- [Methionine deficiency co-treated with Choline deficiency co-treated with Folic Acid deficiency] results in decreased methylation of ACAD9 gene (PMID 20938992)
- [Choline deficiency co-treated with Methionine deficiency] results in increased expression of ACADL mRNA (PMID 25178843)
- [Choline deficiency co-treated with Methionine deficiency] results in increased expression of ACADM mRNA (PMID 25178843)
- [Methionine deficiency co-treated with Choline deficiency co-treated with Folic Acid deficiency] results in decreased expression of ACADM mRNA (PMID 22872676)
- alisol A 24-acetate inhibits the reaction [[Methionine deficiency co-treated with Choline deficiency] results in decreased expression of ACADS mRNA] (PMID 27773935)
- Chenodeoxycholic Acid inhibits the reaction [[Methionine deficiency co-treated with Choline deficiency] results in decreased expression of ACADS mRNA] (PMID 27773935)
- [Methionine deficiency co-treated with Choline deficiency] results in decreased expression of ACADS mRNA (PMID 27773935)
- pregna-4,17-diene-3,16-dione inhibits the reaction [alisol A 24-acetate inhibits the reaction [[Methionine deficiency co-treated with Choline deficiency] results in decreased expression of ACADS mRNA]] (PMID 27773935)
- [Methionine deficiency co-treated with Choline deficiency co-treated with Folic Acid deficiency] results in increased methylation of ACAP3 gene (PMID 20938992)
- [Methionine deficiency co-treated with Choline deficiency co-treated with Folic Acid deficiency] results in decreased methylation of ACBD5 gene (PMID 20938992)
- [Methionine deficiency co-treated with Choline deficiency co-treated with Folic Acid deficiency] results in decreased methylation of ACBD6 gene (PMID 20938992)
- [Methionine deficiency co-treated with Choline deficiency co-treated with Folic Acid deficiency] results in increased expression of ACER2 mRNA (PMID 20938992)
- Choline inhibits the reaction [Sodium Fluoride results in decreased expression of ACHE protein] (PMID 36286330)
- [Methionine deficiency co-treated with Choline deficiency co-treated with Folic Acid deficiency] results in decreased methylation of ACLY gene (PMID 20938992)
- [Dietary Fats co-treated with Choline deficiency] results in increased expression of ACNAT2 mRNA (PMID 29246445)
- PANX1 gene mutant form inhibits the reaction [[Dietary Fats co-treated with Choline deficiency] results in increased expression of ACNAT2 mRNA] (PMID 29246445)
- [Methionine deficiency co-treated with Choline deficiency co-treated with Folic Acid deficiency] results in decreased methylation of ACO2 gene (PMID 20938992)
- [Choline deficiency co-treated with Folic Acid deficiency co-treated with Methionine deficiency] results in decreased expression of ACOT1 mRNA (PMID 29127188)
- [Methionine deficiency co-treated with Choline deficiency co-treated with Folic Acid deficiency] results in increased expression of ACOT10 mRNA (PMID 20938992)
- [Choline deficiency co-treated with Folic Acid deficiency co-treated with Methionine deficiency] results in increased expression of ACOT2 mRNA (PMID 29127188)
- [Methionine deficiency co-treated with Choline deficiency co-treated with Folic Acid deficiency] results in increased expression of ACOT2 mRNA (PMID 20938992)
- [Methionine deficiency co-treated with Choline deficiency co-treated with Folic Acid deficiency] results in increased expression of ACOT5 mRNA (PMID 20938992)
- [Choline deficiency co-treated with Folic Acid deficiency co-treated with Methionine deficiency] results in increased expression of ACOT9 mRNA (PMID 29127188)
- [Methionine deficiency co-treated with Choline deficiency co-treated with Folic Acid deficiency] results in increased expression of ACOT9 mRNA (PMID 20938992)
- [Methionine deficiency co-treated with Choline deficiency co-treated with Folic Acid deficiency] results in decreased expression of ACOX1 mRNA (PMID 20938992, 22872676)
- [Methionine deficiency co-treated with Choline deficiency co-treated with RXRA gene mutant form] results in decreased expression of ACOX1 mRNA (PMID 18952117)
- [Methionine deficiency co-treated with Choline deficiency co-treated with RXRA gene mutant form] results in decreased expression of ACOX1 protein (PMID 18952117)
- [Methionine deficiency co-treated with Choline deficiency co-treated with Folic Acid deficiency] results in increased expression of ACSL4 mRNA (PMID 20938992)
- [Choline deficiency co-treated with Folic Acid deficiency co-treated with Methionine deficiency] results in increased expression of ACSS1 mRNA (PMID 29127188)
- [Methionine deficiency co-treated with Choline deficiency co-treated with Folic Acid deficiency] results in increased expression of ACSS1 mRNA (PMID 20938992)
- [Methionine deficiency co-treated with Choline deficiency co-treated with Folic Acid deficiency] results in increased expression of ACTA1 mRNA (PMID 20938992)
- alisol A 24-acetate inhibits the reaction [[Choline deficiency co-treated with Methionine deficiency] results in increased expression of ACTA2 mRNA] (PMID 29883724)
- alisol A 24-acetate inhibits the reaction [[Choline deficiency co-treated with Methionine deficiency] results in increased expression of ACTA2 protein] (PMID 29883724)
- alisol A 24-acetate inhibits the reaction [[Methionine deficiency co-treated with Choline deficiency] results in increased expression of ACTA2 mRNA] (PMID 27773935)
- Bezafibrate inhibits the reaction [[Choline deficiency co-treated with Methionine deficiency] results in increased expression of ACTA2 mRNA] (PMID 18513333)
- CCL2 protein inhibits the reaction [[Methionine deficiency co-treated with Choline deficiency] results in increased expression of ACTA2 protein] (PMID 20697377)
- Chenodeoxycholic Acid inhibits the reaction [[Methionine deficiency co-treated with Choline deficiency] results in increased expression of ACTA2 mRNA] (PMID 27773935)
- [Choline deficiency co-treated with Folic Acid deficiency] results in increased expression of ACTA2 mRNA (PMID 23439872)
- [Choline deficiency co-treated with Methionine deficiency] results in increased expression of ACTA2 mRNA (PMID 18513333, 29883724)
- [Choline deficiency co-treated with Methionine deficiency] results in increased expression of ACTA2 protein (PMID 29883724)
- CYBB protein affects the reaction [[Methionine deficiency co-treated with Choline deficiency] results in increased expression of ACTA2 mRNA] (PMID 39500482)
- CYBB protein affects the reaction [[Methionine deficiency co-treated with Choline deficiency] results in increased expression of ACTA2 protein] (PMID 39500482)
- fuzheng huayu inhibits the reaction [[Methionine deficiency co-treated with Choline deficiency] results in increased expression of ACTA2 mRNA] (PMID 38042390)
- fuzheng huayu inhibits the reaction [[Methionine deficiency co-treated with Choline deficiency] results in increased expression of ACTA2 protein] (PMID 38042390)
- [Methionine deficiency co-treated with Choline deficiency co-treated with Dietary Fats] results in increased expression of ACTA2 mRNA (PMID 31678261)
- [Methionine deficiency co-treated with Choline deficiency co-treated with Folic Acid deficiency] results in increased expression of ACTA2 mRNA (PMID 20938992)
- [Methionine deficiency co-treated with Choline deficiency co-treated with RXRA gene mutant form] results in increased expression of ACTA2 mRNA (PMID 18952117)
- [Methionine deficiency co-treated with Choline deficiency] results in increased expression of ACTA2 mRNA (PMID 27773935, 27984176, 28100771)
- [Methionine deficiency co-treated with Choline deficiency] results in increased expression of ACTA2 protein (PMID 20697377, 22915297, 38042390)
- NLRP3 protein affects the reaction [[Methionine deficiency co-treated with Choline deficiency] results in increased expression of ACTA2 mRNA] (PMID 39500482)
- NLRP3 protein affects the reaction [[Methionine deficiency co-treated with Choline deficiency] results in increased expression of ACTA2 protein] (PMID 39500482)
- olaparib inhibits the reaction [[Methionine deficiency co-treated with Choline deficiency] results in increased expression of ACTA2 mRNA] (PMID 27984176)
- Pioglitazone inhibits the reaction [[Choline deficiency co-treated with Methionine deficiency] results in increased expression of ACTA2 mRNA] (PMID 18513333)
- Quercetin inhibits the reaction [[Methionine deficiency co-treated with Choline deficiency] results in increased expression of ACTA2 protein] (PMID 22915297)
- Smoke affects the reaction [[Methionine deficiency co-treated with Choline deficiency co-treated with Dietary Fats] results in increased expression of ACTA2 mRNA] (PMID 31678261)
- tianhuang inhibits the reaction [[Methionine deficiency co-treated with Choline deficiency] results in increased expression of ACTA2 mRNA] (PMID 38042390)
- tianhuang inhibits the reaction [[Methionine deficiency co-treated with Choline deficiency] results in increased expression of ACTA2 protein] (PMID 38042390)
- Ursolic Acid inhibits the reaction [[Methionine deficiency co-treated with Choline deficiency] results in increased expression of ACTA2 mRNA] (PMID 39500482)
- Ursolic Acid inhibits the reaction [[Methionine deficiency co-treated with Choline deficiency] results in increased expression of ACTA2 protein] (PMID 39500482)
- [Methionine deficiency co-treated with Choline deficiency co-treated with Folic Acid deficiency] results in increased expression of ACTC1 mRNA (PMID 20938992)
- [Methionine deficiency co-treated with Choline deficiency co-treated with Folic Acid deficiency] results in decreased methylation of ACTR1A gene (PMID 20938992)
- [Methionine deficiency co-treated with Choline deficiency co-treated with Folic Acid deficiency] results in increased methylation of ACTR5 gene (PMID 20938992)
- [Methionine deficiency co-treated with Choline deficiency co-treated with Folic Acid deficiency] results in decreased methylation of ACVR1C gene (PMID 20938992)
- [Methionine deficiency co-treated with Choline deficiency co-treated with Folic Acid deficiency] results in decreased methylation of ACVR2B gene (PMID 20938992)
- [Methionine deficiency co-treated with Choline deficiency co-treated with Folic Acid deficiency] results in decreased expression of ADAM11 mRNA (PMID 20938992)
- [Methionine deficiency co-treated with Choline deficiency co-treated with Folic Acid deficiency] results in increased methylation of ADAM12 gene (PMID 20938992)
- [Methionine deficiency co-treated with Choline deficiency co-treated with Folic Acid deficiency] results in increased expression of ADAM15 mRNA (PMID 20938992)
- [Methionine deficiency co-treated with Choline deficiency co-treated with Folic Acid deficiency] results in increased expression of ADAM19 mRNA (PMID 20938992)
- [Methionine deficiency co-treated with Choline deficiency co-treated with Folic Acid deficiency] results in increased expression of ADAM8 mRNA (PMID 20938992)
- [Methionine deficiency co-treated with Choline deficiency co-treated with Folic Acid deficiency] results in increased expression of ADAMTS12 mRNA (PMID 20938992)
- [Methionine deficiency co-treated with Choline deficiency co-treated with Folic Acid deficiency] results in decreased methylation of ADAMTS15 gene (PMID 20938992)
- [Methionine deficiency co-treated with Choline deficiency co-treated with Folic Acid deficiency] results in decreased methylation of and results in increased expression of ADAMTS15 (PMID 20938992)
- [Methionine deficiency co-treated with Choline deficiency co-treated with Folic Acid deficiency] results in increased expression of ADAMTS15 mRNA (PMID 20938992)
- [Methionine deficiency co-treated with Choline deficiency co-treated with Folic Acid deficiency] results in increased expression of ADAMTS16 mRNA (PMID 20938992)
- [Methionine deficiency co-treated with Choline deficiency co-treated with Folic Acid deficiency] results in increased expression of ADAMTS2 mRNA (PMID 20938992)
- [Methionine deficiency co-treated with Choline deficiency co-treated with Folic Acid deficiency] results in decreased expression of ADAMTS7 mRNA (PMID 20938992)
- [Methionine deficiency co-treated with Choline deficiency co-treated with Folic Acid deficiency] results in increased expression of ADAMTS9 mRNA (PMID 20938992)
- [Methionine deficiency co-treated with Choline deficiency co-treated with Folic Acid deficiency] results in increased expression of ADAMTSL2 mRNA (PMID 20938992)
- [Methionine deficiency co-treated with Choline deficiency co-treated with Folic Acid deficiency] results in increased methylation of ADAMTSL5 gene (PMID 20938992)
- [Methionine deficiency co-treated with Choline deficiency co-treated with Folic Acid deficiency] results in increased methylation of ADAP2 gene (PMID 20938992)
- [Methionine deficiency co-treated with Choline deficiency co-treated with Folic Acid deficiency] results in increased expression of ADCY2 mRNA (PMID 20938992)
- [Methionine deficiency co-treated with Choline deficiency co-treated with Folic Acid deficiency] results in increased expression of ADCY3 mRNA (PMID 20938992)
- [Methionine deficiency co-treated with Choline deficiency co-treated with Folic Acid deficiency] results in increased expression of ADCY7 mRNA (PMID 20938992)
- [Methionine deficiency co-treated with Choline deficiency co-treated with Folic Acid deficiency] results in decreased methylation of ADD3 gene (PMID 20938992)
- [Methionine deficiency co-treated with Choline deficiency co-treated with Folic Acid deficiency] results in decreased methylation of ADGRB1 gene (PMID 20938992)
- [Methionine deficiency co-treated with Choline deficiency co-treated with Folic Acid deficiency] results in increased methylation of ADGRB2 gene (PMID 20938992)
- Atorvastatin inhibits the reaction [[Methionine deficiency co-treated with Choline deficiency] results in increased expression of ADGRE1 protein] (PMID 37023836)
- [Choline deficiency co-treated with Methionine deficiency] results in increased expression of ADGRE1 mRNA (PMID 25178843)
- Choline inhibits the reaction [[Choline deficiency co-treated with Methionine deficiency] results in increased expression of ADGRE1 mRNA] (PMID 25178843)
- Emodin inhibits the reaction [[Methionine deficiency co-treated with Choline deficiency] results in increased expression of ADGRE1 protein] (PMID 37023836)
- [Methionine deficiency co-treated with Choline deficiency] results in increased expression of ADGRE1 mRNA (PMID 20697377, 27984176)
- [Methionine deficiency co-treated with Choline deficiency] results in increased expression of ADGRE1 protein (PMID 37023836)
- Methionine inhibits the reaction [[Choline deficiency co-treated with Methionine deficiency] results in increased expression of ADGRE1 mRNA] (PMID 25178843)
- olaparib inhibits the reaction [[Methionine deficiency co-treated with Choline deficiency] results in increased expression of ADGRE1 mRNA] (PMID 27984176)
- rhein inhibits the reaction [[Methionine deficiency co-treated with Choline deficiency] results in increased expression of ADGRE1 protein] (PMID 37023836)
- [Dietary Fats co-treated with Choline deficiency] results in decreased expression of ADGRF1 mRNA (PMID 29246445)
- PANX1 gene mutant form inhibits the reaction [[Dietary Fats co-treated with Choline deficiency] results in decreased expression of ADGRF1 mRNA] (PMID 29246445)
- [Methionine co-treated with Choline co-treated with Folic Acid co-treated with Betaine co-treated with Vitamin B 12 co-treated with Zinc co-treated with Phenobarbital] results in increased expression of ADGRG2 mRNA (PMID 33549593)
- [Methionine deficiency co-treated with Choline deficiency co-treated with Folic Acid deficiency] results in decreased expression of ADGRG2 mRNA (PMID 20938992)
- [Methionine deficiency co-treated with Choline deficiency co-treated with Folic Acid deficiency] results in increased expression of ADGRG6 mRNA (PMID 20938992)
- [Methionine deficiency co-treated with Choline deficiency co-treated with Folic Acid deficiency] results in increased methylation of ADGRG6 gene (PMID 20938992)
- [Methionine deficiency co-treated with Choline deficiency co-treated with Folic Acid deficiency] results in increased methylation of ADGRL2 gene (PMID 20938992)
- [Methionine deficiency co-treated with Choline deficiency co-treated with Folic Acid deficiency] results in increased methylation of and results in decreased expression of ADGRL2 (PMID 20938992)
- [Methionine deficiency co-treated with Choline deficiency co-treated with Folic Acid deficiency] results in increased expression of ADGRV1 mRNA (PMID 20938992)
- [Methionine deficiency co-treated with Choline deficiency co-treated with Folic Acid deficiency] results in decreased methylation of ADH5 gene (PMID 20938992)
- [Methionine deficiency co-treated with Choline deficiency co-treated with Folic Acid deficiency] results in increased expression of ADH7 mRNA (PMID 20938992)
- [Methionine deficiency co-treated with Choline deficiency co-treated with Folic Acid deficiency] results in decreased expression of ADHFE1 mRNA (PMID 20938992)
- [Methionine deficiency co-treated with Choline deficiency co-treated with Folic Acid deficiency] results in decreased expression of ADIPOR2 mRNA (PMID 20938992)
- [Methionine deficiency co-treated with Choline deficiency co-treated with Folic Acid deficiency] results in decreased expression of ADNP2 mRNA (PMID 20938992)
- [Methionine deficiency co-treated with Choline deficiency co-treated with Folic Acid deficiency] results in increased expression of ADORA2B mRNA (PMID 20938992)
- [Methionine deficiency co-treated with Choline deficiency co-treated with Folic Acid deficiency] results in increased expression of ADPRH mRNA (PMID 20938992)
- [Methionine deficiency co-treated with Choline deficiency co-treated with Folic Acid deficiency] results in increased methylation of ADPRH gene (PMID 20938992)
- [Methionine deficiency co-treated with Choline deficiency co-treated with Folic Acid deficiency] results in increased methylation of ADRA2A gene (PMID 20938992)
- [Choline deficiency co-treated with Methionine deficiency] results in increased expression of ADRB2 mRNA (PMID 25178843)
- [Methionine deficiency co-treated with Choline deficiency co-treated with Folic Acid deficiency] results in increased expression of ADRB2 mRNA (PMID 20938992)
- Methionine inhibits the reaction [[Choline deficiency co-treated with Methionine deficiency] results in increased expression of ADRB2 mRNA] (PMID 25178843)
- [Methionine deficiency co-treated with Choline deficiency co-treated with Folic Acid deficiency] results in increased methylation of ADRB3 gene (PMID 20938992)
- [Methionine deficiency co-treated with Choline deficiency co-treated with Folic Acid deficiency] results in decreased methylation of ADSS1 gene (PMID 20938992)
- [Methionine deficiency co-treated with Choline deficiency co-treated with Folic Acid deficiency] results in increased methylation of AEN gene (PMID 20938992)
- [Methionine deficiency co-treated with Choline deficiency co-treated with Folic Acid deficiency] results in increased methylation of AFG3L1 gene (PMID 20938992)
- [Choline deficiency co-treated with Folic Acid deficiency co-treated with Methionine deficiency] results in increased expression of AFP mRNA (PMID 29127188)
- [Methionine deficiency co-treated with Choline deficiency co-treated with Folic Acid deficiency] results in increased expression of AFP mRNA (PMID 20938992)
- [Methionine deficiency co-treated with Choline deficiency co-treated with Folic Acid deficiency] results in increased methylation of AGAP2 gene (PMID 20938992)
- [Methionine deficiency co-treated with Choline deficiency co-treated with Folic Acid deficiency] results in decreased expression of AGO1 mRNA (PMID 20938992)
- [Methionine deficiency co-treated with Choline deficiency co-treated with Folic Acid deficiency] results in decreased methylation of AGO1 gene (PMID 20938992)
- [Methionine deficiency co-treated with Choline deficiency co-treated with Folic Acid deficiency] results in increased expression of AGPAT4 mRNA (PMID 20938992)
- [Methionine deficiency co-treated with Choline deficiency co-treated with Folic Acid deficiency] results in decreased methylation of AGTPBP1 gene (PMID 20938992)
